germacra-1(10),4,11(13)-trien-12-oate,[reduced NADPH---hemoprotein reductase]:oxygen oxidoreductase (8alpha-hydroxylating)
KEGG reaction R12275

Equation
Germacrene A acid + [Reduced NADPH---hemoprotein reductase] + Oxygen <=> 8-epi-Inunolide + [Oxidized NADPH---hemoprotein reductase] + 2 H2O

Compounds
* H2O (C00001, H2O)
* Oxygen (C00007, O2)
* [Reduced NADPH---hemoprotein reductase] (C03024)
* [Oxidized NADPH---hemoprotein reductase] (C03161)
* Germacrene A acid (C19678, C15H22O2)
* 8-epi-Inunolide (C22054, C15H20O2)

Enzymes
* 8-epi-inunolide synthase (EC 1.14.14.170)

Comment
* two-step reaction (see R12273+R12274)
